ced-4-ced-9-mac-1 complex
Organism: Caenorhabditis elegans
Complex Portal accession: CPX-1359

Complex plays a role in programmed cell death (apoptosis) preventing ced-4-mediated apoptosis.

Properties: mac-1 contains ATP oligomerization domains which may mimic ced-4 molecules in the assembling complex and by incorporating into complex, prevent associated caspases from getting into close proximity, thus interfering with ced-4 function.

Gene Ontology: negative regulation of execution phase of apoptosis (GO:1900118)

Components:
ced-4 (Cell death protein 4, UniProt P30429)
ced-9 (Apoptosis regulator ced-9, UniProt P41958)
mac-1 (Protein mac-1, UniProt Q9NAG4)

Evidence: biological system reconstruction evidence based on inference from background scientific knowledge used in manual assertion (ECO:0005547)
References: PMID 10101135